MNXR131475: acyl-CoA hydrolase

Reaction: 3,5-Dihydroxyphenylacetyl-CoA (MNXM1107615) + H2O (WATER) = (3,5-dihydroxyphenyl)acetate (MNXM166103) + 5 H(+) (MNXM1) + CoA (MNXM727276)
Mass and charge balanced.
Compounds:
- 3,5-Dihydroxyphenylacetyl-CoA (MNXM1107615; sabiorkM:14356), C29H42N7O19P3S, charge 0, SMILES CC(C)(COP(=O)(O)OP(=O)(O)OC[C@H]1O[C@@H](N2C=NC3=C(N)N=CN=C32)[C@H](O)[C@@H]1OP(=O)(O)O)C(O)C(O)=NCCC(O)=NCCSC(=O)CC1=CC(O)=CC(O)=C1
- H2O (WATER; mnx:WATER), H2O, charge 0, SMILES [H]O[H]
- (3,5-dihydroxyphenyl)acetate (MNXM166103; chebi:189559), C8H7O4, charge -1, SMILES O=C([O-])CC1=CC(O)=CC(O)=C1
- H(+) (MNXM1; mnx:PROTON), H, charge 1, SMILES [H+]
- CoA (MNXM727276; chebi:57287), C21H32N7O16P3S, charge -4, SMILES CC(C)(COP(=O)([O-])OP(=O)([O-])OC[C@H]1O[C@@H](N2C=NC3=C2N=CN=C3N)[C@H](O)[C@@H]1OP(=O)([O-])[O-])[C@@H](O)C(=O)NCCC(=O)NCCS
EC numbers: 3.1.2; 3.1.2.20 (acyl-CoA hydrolase)

The same reaction in each source database:
- SABIO-RK 12734: H2O + 3,5-Dihydroxyphenylacetyl-CoA = Coenzyme A + 3,5-Dihydroxyphenylacetate
